A human disease entry

Genes:
  GPR101 (duplication) (G protein-coupled receptor 101)

This disease is Pituitary gigantism.
KEGG disease H01618
Category: Endocrine and metabolic disease

Pituitary gigantism is very rare conditions resulting from excessive secretion of growth hormone (GH). Most cases are due to benign pituitary adenomas. Nonadenomatous GH excess is exceptional but occasionally occurs in patients with multiple endocrine neoplasia syndrome type 1 (MEN1), Carney complex, or McCune-Albright syndrome. The clinical manifestations may include increased growth velocity with tall stature, enlargement of the hands and feet, excessive perspiration, coarsening of facial features, and headaches. It has been reported that duplication of GPR101 probably causes gigantism and acromegaly. Therapeutic modalities for the treatment of pituitary gigantism include surgery, medication and radiation.

Parent group:
  Excessive secretion of growth hormone

Classification:
  Human diseases in ICD-11 classification > 05 Endocrine, nutritional or metabolic diseases > Endocrine diseases > Disorders of the pituitary hormone system > 5A60  Hyperfunction of pituitary gland

Comment:
  See also H00247 Multiple endocrine neoplasia syndrome (MEN), H01102 Pituitary adenomas, and H01483 Acromegaly.

Cross-references:
  ICD-11: 5A60.0
  MeSH: D005877
  OMIM: 300943

References:
  Glasker S et al. Hereditary pituitary hyperplasia with infantile gigantism. J Clin Endocrinol Metab 96:E2078-87 (2011) doi:10.1210/jc.2011-1401
  Hannema SE and Savendahl L. The Evaluation and Management of Tall Stature. Horm Res Paediatr 85:347-52 (2016) doi:10.1159/000443685
  Trivellin G et al. Gigantism and acromegaly due to Xq26 microduplications and GPR101 mutation. N Engl J Med 371:2363-74 (2014) doi:10.1056/NEJMoa1408028
  Eugster E. Gigantism Endotext (2000)
